Organisms with evidence: Saccharomyces cerevisiae
Source: MetaCyc

Reaction steps:
1. L-alanine + glyoxylate <=> pyruvate + glycine (EC 2.6.1.44)
   enzyme: serine--pyruvate aminotransferase [Homo sapiens], encoded by AGXT1 (P21549); located in peroxisome
   enzyme: alanine--glyoxylate aminotransferase [Saccharomyces cerevisiae], encoded by AGX1 (YFL030W); cofactors: pyridoxal 5'-phosphate
   enzyme: alanine:glyoxylate aminotransferase [Arabidopsis thaliana], encoded by AOAT2 (At1g70580), AOAT1 (At1g23310)
   enzyme: alanine--glyoxylate aminotransferase [Homo sapiens], encoded by AGXT2 (Q9BYV1); located in mitochondrion
   enzyme: alanine-glyoxylate transaminase [Candidatus Pelagibacter ubique], encoded by aspC (Q4FNY9)

Genes (6): AGXT1, AGX1, AOAT2, AGXT2, AOAT1, aspC

This is the pathway glycine biosynthesis III

Identifier: GLYSYN-ALA-PWY
Pathway class: Glycine Biosynthesis
Expected taxonomic range: Bacteria; Archaea; Eukaryota
References: PMID 9398220, 14745783

Summary:
General Background

Saccharomyces cerevisiae can biosynthesize glycine via three different pathways.

When the cells are grown with glucose as the carbon source, two alternative pathways operate. In one pathway L-threonine aldolase, encoded by GLY1, produces glycine from L-threonine (which is produced from the glycolytic intermediate oxaloacetate) (see glycine biosynthesis IV). In the other pathway glycine is formed from L-serine (a product of 3-phospho-D-glycerate, another glycolytic intermediate) via two serine hydroxymethyltransferases - a cytosolic enzyme (SHMT2) and a mitochondrial enzyme (SHMT1) (see glycine biosynthesis I). The two isoforms are reported to work in opposite directions, depending on the culture conditions [PMID 9398220].

When the cells are grown with a non-fermentable carbon source, such as ethanol and acetate, glycine is produced from glyoxylate, a product of the glyoxylate cycle, by the enzyme alanine--glyoxylate aminotransferase 1 (see glycine biosynthesis III).

About This Pathway

alanine--glyoxylate aminotransferase 1 is one of three different enzymes used for glycine synthesis in Saccharomyces cerevisiae. This enzyme is active only during growth on non-fermentable carbon sources, and enables Saccharomyces cerevisiae to grow on ethanol as sole carbon source, by alleviating the need for glycolytic intermediates as the precursors for glycine [PMID 14745783].

Alanine--glyoxylate transaminase is widely distributed, and has been documented in archaea, bacteria and eukaryota.
